Target: ADRM1
Organism: Homo sapiens
Identifier: Q16186
Protein name: Proteasomal ubiquitin receptor ADRM1

Regulation collected from pathway and interaction resources:
1. Signalling regulators without a cited paper, each inhibits ADRM1: SNCA [Wang]
2. Signalling regulators without a cited paper, each activates ADRM1: TP63 [Wang]
3. Small molecules without a cited paper, each acts on ADRM1: 11556711, 25183872, 387447 [CancerDrugsDB]
4. Binding partners, no direction known: PSMA6 [SPIKE, Wang; PMID 16990800]; PSMC1 [HINT, Wang; PMID 26496610, 33961781]; PSMC4 [HINT, Wang; PMID 33961781, 35271311]; PSMC5 [HINT, Wang; PMID 18922472, 33961781]; PSMD1 [BioGRID, HINT, HPRD, IntAct, SPIKE, Wang; PMID 31064842, 32160516, 16501559, 16906146, 16990800, 18497817, 18497827, 28442575, 28598414, 32857986, 33961781, 16713569]; PSMD14 [HINT, HPRD, Wang; PMID 17139257, 26496610, 33961781]; PSMD2 [HINT, HPRD, IntAct, SPIKE, Wang; PMID 16990800, 33961781]; PSMD4 [HINT, HPRD, IntAct, SPIKE, Wang; PMID 16990800, 24429290, 33961781, 17139257]; PSMD5 [HINT, Wang; PMID 19490896, 33961781]; PSMD7 [HINT, Wang; PMID 19615732, 33961781]; RAD23A [DIP, HPRD; PMID 18497817]; RAD23B [HPRD, SPIKE, Wang; PMID 18497817, 20059542]; UBA52 [DIP, HINT; PMID 18497817, 18497827]; UBB [DIP, HINT; PMID 18497817, 18497827, 25702870, 25702872, 28292943, 28442575, 30962947, 32160516]; UBC [BioGRID, DIP, HINT, IntAct, Lit-BM-17, SPIKE; PMID 18497817, 18497827, 23153250, 20059542, 24361330, 25702870, 27396824, 28190767, 30664872, 31064842, 31699778, 32857986, 38509117]; UBQLN1 [HINT, HPRD, Lit-BM-17, SPIKE, Wang; PMID 20059542, 16713569]; UBQLN2 [DIP, HINT, HPRD, IntAct, Lit-BM-17, SPIKE; PMID 18497817, 20059542, 27396824, 24811749]; YWHAE [DOMINO, SPIKE; PMID 16990800]

Intercellular roles and location: intracellular